Gluconeogenesis in Bacillus cereus (strain AH820)

Class: Carbohydrate biosynthesis

Member: Phosphoenolpyruvate carboxykinase (ATP), gene pckA (BCAH820_4887), UniProt B7JT33, EC 4.1.1.49
  oxaloacetate + ATP = phosphoenolpyruvate + ADP + CO2 [RHEA:18617]
  Cofactors: Mn(2+)
  Location: Cytoplasm
  Function: Involved in the gluconeogenesis. Catalyzes the conversion of oxaloacetate (OAA) to phosphoenolpyruvate (PEP) through direct phosphoryl transfer between the nucleoside triphosphate and OAA.
  Evidence for the pathway: by sequence model
Member: Glucose-6-phosphate isomerase, gene pgi (BCAH820_5009), UniProt B7JDF6, EC 5.3.1.9
  alpha-D-glucose 6-phosphate = beta-D-fructose 6-phosphate [RHEA:11816]
  Location: Cytoplasm
  Function: Catalyzes the reversible isomerization of glucose-6-phosphate to fructose-6-phosphate.
  Evidence for the pathway: by sequence model
Member: Triosephosphate isomerase, gene tpiA (BCAH820_5222), UniProt B7JFG5, EC 5.3.1.1
  D-glyceraldehyde 3-phosphate = dihydroxyacetone phosphate [RHEA:18585]
  Location: Cytoplasm
  Evidence for the pathway: by sequence model
